Related mechanisms of TRPC1, TRPM7, CLCA2, CLCA4, and TTYH3 in the process of EMT
Calcium channels as pharmacological targets for cancer therapy. Xiaozhen Liu, et al. Clin Exp Med. 2025 Mar 25;25(1). PMC11937194, F5

The related mechanisms of TRPC1, TRPM7, CLCA2, CLCA4, and TTYH3 in the process of EMT. TRPC1 can induce tumor EMT by modulating the Ras/Raf1/ERK signaling pathway. TRPM7 can facilitate the EMT process by inducing the activation of the calcium-dependent PI3K/AKT pathway. CLCA2 inhibits EMT via the p38/JNK/ERK signaling pathway. CLCA4 can impede the occurrence of EMT through the PI3K/AKT signaling pathway. TTYH3 can induce EMT in cancer cells by upregulating the expression of N-cadherin and vimentin via the Wnt/β-catenin pathway

Candidate Homo sapiens genes, from OCR of the figure and alias matching: TRPM7, TRPC1, CLCA4, TTYH3, RAF1, CDH2
